Text mining of the figure suggests these Homo sapiens genes: MDM2, G6PD, MT-CO2, SCO2, LDHA

Caption: Mechanism of LPS affecting glucose metabolism in cervical cancer cells through FRA1: LPS inhibits p53 by inhibiting the expression of FRA1, which regulates the levels of glycolysis and aerobic oxidation by affecting downstream GLUT1, G6PD and SCO2.
Paper: Lipopolysaccharide Affects the Proliferation and Glucose Metabolism of Cervical Cancer Cells Through the FRA1/MDM2/p53 Pathway. Xiaoyan Jiang, et al. Int J Med Sci. 2021;18(4):1030-1038. PMC7807182, F6
Pathway figure: LPS affecting glucose metabolism in cervical cancer cells through FRA1: LPS inhibits p53 by inhibiting the expression of FRA1, which regulates the levels of glycolysis and aerobic oxidation by affecting downstream GLUT1, G6PD and SCO2
